Conceptual framework of BCL-xL expression during persistent LPS senescence induction
The transcription factor ETS1 promotes apoptosis resistance of senescent cholangiocytes by epigenetically up-regulating the apoptosis suppressor BCL2L1. Steven P. O'Hara, et al. J Biol Chem. 2019 Dec 6;294(49):18698-18713. PMC6901313, Figure 11

Conceptual framework of BCL-xL expression during persistent LPS senescence induction. Persistent cholangiocyte stress results in the activation of NRAS and subsequently the MAPK/ERK signaling pathway. ETS1 is up-regulated, phosphorylated, and translocates to the nucleus. In previous work we demonstrated that pharmacologic inhibition of Ras/MEK/ERK (manumycin A, PD98059, or UO126) and molecular inhibition of ETS1 (Ets1-shRNA) or genetic deletion of ETS1 prevents p16INK4a transcription and senescence (). Here, we demonstrate that ETS1 recruits the histone acetyltransferase, p300, to the BCL-xL proximal promoter, resulting in H3K27ac, BCL-xL transcription, and ultimately senescence-associated apoptosis resistance, likely via sequestration of BAK and BAX and prevention of MOMP.

Text mining of the figure suggests these Homo sapiens genes: BAX, NRAS, ETS1
